Relations of Homo sapiens TMEM132C in Comparative Toxicogenomics Database, through Pathway Commons
Pathway Commons computed the links between genes from records about chemicals. Many just mean that two genes share a chemical or a treatment in the cited papers.

TMEM132C has its expression controlled by ESR2 [PMID 20404318]; INS [PMID 28628672]; PPARA [PMID 19710929].
TMEM132C is affected by 17beta-estradiol [PMID 20404318, 20660070]; 3-isobutyl-1-methyl-7H-xanthine [PMID 28628672]; 4,4'-sulfonyldiphenol [PMID 27685785]; Arsenic [PMID 25304211]; CGP 52608 [PMID 28238834]; aflatoxin B1 [PMID 27153756, 30157460]; benzo[a]pyrene [PMID 22316170, 30157460]; bis(2-ethylhexyl) phthalate [PMID 31163220]; bisphenol A [PMID 28628672]; chromium(6+) [PMID 35101437]; dexamethasone [PMID 28628672]; indometacin [PMID 28628672]; methylmercury chloride [PMID 28001369]; nickel atom [PMID 25583101]; pirinixic acid [PMID 19710929]; progesterone [PMID 20660070]; trichostatin A [PMID 24935251]; valproic acid [PMID 23179753, 25979313, 27188386].
TMEM132C is in a complex with RORA.